PDK4 (pyruvate dehydrogenase kinase, isozyme 4)
Signalling relations curated in SPIKE. Organism: Homo sapiens.

Interacts with: DLAT (IP) [PMID 16189514]